Organism: Homo sapiens
Category: Metabolite Pathway / Metabolic

Proteins
Solute carrier organic anion transporter family member 1B1 (SLCO1B1, Q9Y6L6)

Compounds and other labels in the diagram
Liver; Sodium stibogluconate

Description
Sodium stibogluconate is a drug that is not metabolized by the human body as determined by current research and biotransformer analysis. Sodium stibogluconate passes through the liver and is then excreted from the body mainly through the kidney.

References
PMID 29126136, PMID 10358072, PMID 10601278, PMID 10644574

Pathway: Sodium stibogluconate Drug Metabolism (SMP0130573, PW132241)